MNXR181364: alcohol dehydrogenase [NAD(P)+]

Reaction: NADH (MNXM10) + (2E)-geranial (MNXM1368412) + H(+) (MNXM1) = (-)-borneol (MNXM1371485) + NAD(+) (MNXM8)
Mass and charge balanced.
Compounds:
- NADH (MNXM10; chebi:57945), C21H27N7O14P2, charge -2, SMILES NC(=O)C1=CN([C@@H]2O[C@H](COP(=O)([O-])OP(=O)([O-])OC[C@H]3O[C@@H](N4C=NC5=C4N=CN=C5N)[C@H](O)[C@@H]3O)[C@@H](O)[C@H]2O)C=CC1
- (2E)-geranial (MNXM1368412; chebi:16980), C10H16O, charge 0, SMILES CC(C)=CCC/C(C)=C/C=O
- H(+) (MNXM1; mnx:PROTON), H, charge 1, SMILES [H+]
- (-)-borneol (MNXM1371485; metacycM:CPD-1908), C10H18O, charge 0, SMILES CC1(C)[C@H]2CC[C@]1(C)C(O)C2
- NAD(+) (MNXM8; chebi:57540), C21H26N7O14P2, charge -1, SMILES NC(=O)C1=CC=C[N+]([C@@H]2O[C@H](COP(=O)([O-])OP(=O)([O-])OC[C@H]3O[C@@H](N4C=NC5=C4N=CN=C5N)[C@H](O)[C@@H]3O)[C@@H](O)[C@H]2O)=C1
EC numbers: 1.1.1.71 (alcohol dehydrogenase [NAD(P)(+)])

The same reaction in each source database:
- ModelSEED rxn36029 (alcohol dehydrogenase [NAD(P)+]; ALCOHOL-DEHYDROGENASE-NADP+-RXN.c.metaexp.CPD-1908_GERANIAL_NAD_NADH; alcohol dehydrogenase [NAD(P)]; alcohol:NAD(P)+ oxidoreductase; aldehyde reductase (NADPH/NADH); retinal reductase): NAD + (-)-Borneol = NADH + H+ + Geranial
